DTTP biosynthesis in Neisseria gonorrhoeae

Class: Pyrimidine metabolism

Member: Thymidylate synthase, gene thyA, UniProt O33380, EC 2.1.1.45
  dUMP + (6R)-5,10-methylene-5,6,7,8-tetrahydrofolate = 7,8-dihydrofolate + dTMP [RHEA:12104]
  Location: Cytoplasm
  Function: Catalyzes the reductive methylation of 2'-deoxyuridine-5'-monophosphate (dUMP) to 2'-deoxythymidine-5'-monophosphate (dTMP) while utilizing 5,10-methylenetetrahydrofolate (mTHF) as the methyl donor and reductant in the reaction, yielding dihydrofolate (DHF) as a by-product. This enzymatic reaction provides an intracellular de novo source of dTMP, an essential precursor for DNA biosynthesis.
  Evidence for the pathway: by sequence model
